# S1PR1
Organism: Homo sapiens
Identifier: P21453
Protein name: Sphingosine 1-phosphate receptor 1

Regulation collected from pathway and interaction resources:
1. AKT1 (RAC-alpha serine/threonine-protein kinase) activates S1PR1 [HPRD, HPRD-phos, NetworKIN, PhosphoPoint, PhosphoSite, SIGNOR, SPIKE, Wang, dbPTM, iPTMnet, phosphoELM; PMID 11583630, 17570479, 25588843]
2. PDGFRB (Platelet-derived growth factor receptor beta) acts on S1PR1 [HPRD, PhosphoPoint, SPIKE, Wang; PMID 12480944, 16189514]
3. GNAI2 (Guanine nucleotide-binding protein G(i) subunit alpha-2) acts on S1PR1 [CellTalkDB, EMBRACE, Fantom5, STRING, Wang, iTALK; PMID 32196115]
4. MIR17HG (Putative microRNA 17 host gene protein) inhibits S1PR1 [SPIKE; PMID 20299512]
5. PDGFB (Platelet-derived growth factor subunit B) acts on S1PR1 [CellTalkDB, Fantom5, STRING, Wang, iTALK; PMID 32196115]
6. PRKCA (Protein kinase C alpha type) activates S1PR1 [NetworKIN, Wang; PMID 17570479]
7. SPP1 (Osteopontin) acts on S1PR1 [Cellinker, Fantom5, Ramilowski2015, iTALK, talklr; PMID 9488656]
8. ZDHHC5 (Palmitoyltransferase ZDHHC5) activates S1PR1 [SIGNOR; PMID 29185452]
9. Signalling regulators without a cited paper, each activates S1PR1: FGF2, IGF2, KDR, PRKCB, PRKCE, PRKCZ, VEGFA [Wang]
10. Signalling regulators without a cited paper, each acts on S1PR1: PDK1 [HPRD, PhosphoSite, phosphoELM]
11. KLF2 (Krueppel-like factor 2) induces transcription of S1PR1 [ExTRI, GEREDB, IntAct; PMID 16855590, 17101733, 17548599, 19592277, 21160050]
12. AR (Androgen receptor) regulates transcription of S1PR1 [HTRIdb; PMID 20610535]
13. FOXP3 (Forkhead box protein P3) regulates transcription of S1PR1 [HTRIdb; PMID 20554955]
14. MYC (Myc proto-oncogene protein) induces transcription of S1PR1 [HTRI, HTRIdb, DoRothEA confidence D; PMID 12695333]
15. PPARA (Peroxisome proliferator-activated receptor alpha) induces transcription of S1PR1 [ExTRI, NTNU.Curated; PMID 23906789]
16. PPARG (Peroxisome proliferator-activated receptor gamma) induces transcription of S1PR1 [ExTRI, NTNU.Curated; PMID 23906789]
17. STAT3 (Signal transducer and activator of transcription 3) induces transcription of S1PR1 [GEREDB, Pavlidis2021, TRRUST, DoRothEA confidence D; PMID 21102457]
18. TEAD4 (Transcriptional enhancer factor TEF-3) induces transcription of S1PR1 [ExTRI, NTNU.Curated; PMID 24520353]
19. hsa-miR-148a targets the mRNA of S1PR1 [miRTarBase; PMID 25574238, 26004261]
20. hsa-miR-125b-1-3p targets the mRNA of S1PR1 [miRTarBase; PMID 25251470]
21. hsa-miR-130a targets the mRNA of S1PR1 [miRTarBase; PMID 36582210]
22. hsa-miR-223-3p targets the mRNA of S1PR1 [miRTarBase; PMID 33574820]
23. hsa-miR-363-3p targets the mRNA of S1PR1 [miRTarBase; PMID 24631531]
24. 5283560 acts on S1PR1 [Guide2Pharma; PMID 31805144]
25. Phosphorylation at Thr236 by AKT1 [HPRD, KEA, PhosphoSite, SIGNOR, dbPTM, phosphoELM; PMID 11583630, 17570479]; PDK1 [HPRD, PhosphoSite, phosphoELM]
26. Binding partners, no direction known: AGA [Cui2007, Wang]; CAV1 [HPRD, SPIKE; PMID 10921915, 16189514]; FOXO6 [KEGG]; GNB1 [Cui2007, HINT, Wang; PMID 34526663, 34937912, 35412894, 37039481]; GNGT1 [Cui2007, Wang]; HTR1D [HPRD, SPIKE; PMID 11854302, 16189514]; MBTPS1 [Cui2007, Wang]

Intercellular roles and location: adhesion, cell adhesion, cell surface, extracellular, intracellular, plasma membrane, plasma membrane transmembrane, receptor, transmembrane